Relations of Homo sapiens ZNF625 in Comparative Toxicogenomics Database, through Pathway Commons
Gene-to-gene relations here were derived automatically, often by joining two papers through a shared chemical. They need not mean that one gene acts on the other.

ZNF625 has its expression controlled by NOG [PMID 27188386].
ZNF625 is affected by 4,4'-sulfonyldiphenol [PMID 31601247]; acrylamide [PMID 32763439]; atrazine [PMID 22378314]; benzo[a]pyrene [PMID 27901495]; butanal [PMID 26079696]; copper(II) oxide [PMID 22077320]; dorsomorphin [PMID 27188386]; folic acid [PMID 21867686]; leflunomide [PMID 28988120]; phenylmercury acetate [PMID 26272509, 27188386]; urethane [PMID 28818685].